MNXR200633: 4-galactosyl-N-acetylglucosaminide 3-alpha-L-fucosyltransferase

Reaction: GDP + {beta-D-Gal-(1->4)-[alpha-L-Fuc-(1->3)]-alpha-D-GlcNAc-(1->2)}2-[alpha-D,D-Hep-(1->3)]3-alpha-D-Glu-(1->3)-[alpha-D-Glu-(1->6)]3-alpha-D,D-Hep-(1->3)-beta-L-Fuc-(1->3)-alpha-D-GlcNAc-diphospho-ditrans,octacis-undecaprenol + H(+) = GDP-beta-L-fucose + beta-D-Gal-(1->4)-alpha-D-GlcNAc-(1->2)-beta-D-Gal-(1->4)-[alpha-L-Fuc-(1->3)]-alpha-D-GlcNAc-(1->2)-[alpha-D,D-Hep-(1->3)]3-alpha-D-Glu-(1->3)-[alpha-D-Glu-(1->6)]3-alpha-D,D-Hep-(1->3)-beta-L-Fuc-(1->3)-alpha-D-GlcNAc-diphospho-ditrans,octacis-undecaprenol
Mass and charge balanced.
Compounds:
- GDP (MNXM1103285; chebi:58189), C10H12N5O11P2, charge -3, SMILES NC1=NC2=C(N=CN2[C@@H]2O[C@H](COP(=O)([O-])OP(=O)([O-])[O-])[C@@H](O)[C@H]2O)C(=O)N1
- {beta-D-Gal-(1->4)-[alpha-L-Fuc-(1->3)]-alpha-D-GlcNAc-(1->2)}2-[alpha-D,D-Hep-(1->3)]3-alpha-D-Glu-(1->3)-[alpha-D-Glu-(1->6)]3-alpha-D,D-Hep-(1->3)-beta-L-Fuc-(1->3)-alpha-D-GlcNAc-diphospho-ditrans,octacis-undecaprenol (MNXM1560191; metacycM:CPD2DNV-37), C161H267N3O88P2, charge -2, SMILES CC(=O)N[C@H]1[C@@H](O[C@H]2[C@H](O[C@H]3[C@H](O[C@@H]4O[C@@H](C)[C@@H](O)[C@@H](O)[C@@H]4O)[C@@H](NC(C)=O)[C@@H](O[C@@H]4[C@@H](O[C@@H]5[C@H](O)[C@@H](O[C@@H]6[C@H](O)[C@@H](O[C@@H]7[C@@H](O)[C@@H](O[C@@H]8[C@@H](O)[C@@H](OC[C@H]9O[C@H](OC[C@H]%10O[C@H](O[C@H](CO)[C@H]%11O[C@H](O[C@H]%12[C@H](O)[C@@H](O[C@H]%13[C@H](O)[C@@H](CO)O[C@H](OP(=O)([O-])OP(=O)([O-])OC/C=C(/C)CC/C=C(/C)CC/C=C(/C)CC/C=C(/C)CC/C=C(/C)CC/C=C(/C)CC/C=C(/C)CC/C=C(/C)CC/C=C(\C)CC/C=C(\C)CCC=C(C)C)[C@@H]%13NC(C)=O)O[C@@H](C)[C@H]%12O)[C@@H](O)[C@@H](O)[C@@H]%11O)[C@H](O)[C@@H](O)[C@@H]%10O)[C@H](O)[C@@H](O)[C@@H]9O)O[C@H](CO)[C@H]8O)O[C@H](CO)[C@H]7O)O[C@H]([C@H](O)CO)[C@H]6O)O[C@H]([C@H](O)CO)[C@H]5O)O[C@H]([C@H](O)CO)[C@@H](O)[C@@H]4O)O[C@@H]3CO)O[C@H](CO)[C@H](O)[C@@H]2O)O[C@H](CO)[C@@H](O[C@@H]2O[C@H](CO)[C@H](O)[C@H](O)[C@H]2O)[C@@H]1O[C@@H]1O[C@@H](C)[C@@H](O)[C@@H](O)[C@@H]1O
- H(+) (MNXM1; mnx:PROTON), H, charge 1, SMILES [H+]
- GDP-beta-L-fucose (MNXM1364176; chebi:57273), C16H23N5O15P2, charge -2, SMILES C[C@@H]1O[C@H](OP(=O)([O-])OP(=O)([O-])OC[C@H]2O[C@@H](N3C=NC4=C3N=C(N)NC4=O)[C@H](O)[C@@H]2O)[C@@H](O)[C@H](O)[C@@H]1O
- beta-D-Gal-(1->4)-alpha-D-GlcNAc-(1->2)-beta-D-Gal-(1->4)-[alpha-L-Fuc-(1->3)]-alpha-D-GlcNAc-(1->2)-[alpha-D,D-Hep-(1->3)]3-alpha-D-Glu-(1->3)-[alpha-D-Glu-(1->6)]3-alpha-D,D-Hep-(1->3)-beta-L-Fuc-(1->3)-alpha-D-GlcNAc-diphospho-ditrans,octacis-undecaprenol (MNXM1560190; metacycM:CPD2DNV-36), C155H257N3O84P2, charge -2, SMILES CC(=O)N[C@H]1[C@@H](O[C@H]2[C@H](O[C@H]3[C@H](O[C@@H]4O[C@@H](C)[C@@H](O)[C@@H](O)[C@@H]4O)[C@@H](NC(C)=O)[C@@H](O[C@@H]4[C@@H](O[C@@H]5[C@H](O)[C@@H](O[C@@H]6[C@H](O)[C@@H](O[C@@H]7[C@@H](O)[C@@H](O[C@@H]8[C@@H](O)[C@@H](OC[C@H]9O[C@H](OC[C@H]%10O[C@H](O[C@H](CO)[C@H]%11O[C@H](O[C@H]%12[C@H](O)[C@@H](O[C@H]%13[C@H](O)[C@@H](CO)O[C@H](OP(=O)([O-])OP(=O)([O-])OC/C=C(/C)CC/C=C(/C)CC/C=C(/C)CC/C=C(/C)CC/C=C(/C)CC/C=C(/C)CC/C=C(/C)CC/C=C(/C)CC/C=C(\C)CC/C=C(\C)CCC=C(C)C)[C@@H]%13NC(C)=O)O[C@@H](C)[C@H]%12O)[C@@H](O)[C@@H](O)[C@@H]%11O)[C@H](O)[C@@H](O)[C@@H]%10O)[C@H](O)[C@@H](O)[C@@H]9O)O[C@H](CO)[C@H]8O)O[C@H](CO)[C@H]7O)O[C@H]([C@H](O)CO)[C@H]6O)O[C@H]([C@H](O)CO)[C@H]5O)O[C@H]([C@H](O)CO)[C@@H](O)[C@@H]4O)O[C@@H]3CO)O[C@H](CO)[C@H](O)[C@@H]2O)O[C@H](CO)[C@@H](O[C@@H]2O[C@H](CO)[C@H](O)[C@H](O)[C@H]2O)[C@@H]1O
EC numbers: 2.4.1.152 (4-galactosyl-N-acetylglucosaminide 3-alpha-L-fucosyltransferase)

The same reaction in each source database:
- MetaCyc RXN2DNV-31: GDP-beta-L-fucose + beta-D-Gal-(1->4)-alpha-D-GlcNAc-(1->2)-beta-D-Gal-(1->4)-[alpha-L-Fuc-(1->3)]-alpha-D-GlcNAc-(1->2)-[alpha-D,D-Hep-(1->3)]3-alpha-D-Glu-(1->3)-[alpha-D-Glu-(1->6)]3-alpha-D,D-Hep-(1->3)-beta-L-Fuc-(1->3)-alpha-D-GlcNAc-diphospho-ditrans,octacis-undecaprenol => {beta-D-Gal-(1->4)-[alpha-L-Fuc-(1->3)]-alpha-D-GlcNAc-(1->2)}2-[alpha-D,D-Hep-(1->3)]3-alpha-D-Glu-(1->3)-[alpha-D-Glu-(1->6)]3-alpha-D,D-Hep-(1->3)-beta-L-Fuc-(1->3)-alpha-D-GlcNAc-diphospho-ditrans,octacis-undecaprenol + H+ + GDP
